Relations of Homo sapiens LINC01975 in Comparative Toxicogenomics Database, through Pathway Commons

LINC01975 is affected by Aflatoxin B2 alpha [PMID 30157460]; benzo[a]pyrene [PMID 30157460].